Organism: Homo sapiens

Regulation collected from pathway and interaction resources:
1. E2F4 (Transcription factor E2F4) regulates transcription of [this gene product] [HTRIdb; PMID 17531812]

Intercellular roles and location: intracellular

Target: KRTAP20-1
Identifier: Q3LI63
Protein name: Keratin-associated protein 20-1